Pathway: thiamine diphosphate biosynthesis
Organism: Synechococcus sp. (strain ATCC 27144 / PCC 6301 / SAUG 1402/1) (Anacystis nidulans)

Class: Cofactor biosynthesis

Member: Phosphomethylpyrimidine synthase, gene thiC (syc0453_d), UniProt Q5N4X6, EC 4.1.99.17
  5-amino-1-(5-phospho-beta-D-ribosyl)imidazole + S-adenosyl-L-methionine = 4-amino-2-methyl-5-(phosphooxymethyl)pyrimidine + CO + 5'-deoxyadenosine + formate + L-methionine + 3 H(+) [RHEA:24840]
  Cofactors: [4Fe-4S] cluster
  Function: Catalyzes the synthesis of the hydroxymethylpyrimidine phosphate (HMP-P) moiety of thiamine from aminoimidazole ribotide (AIR) in a radical S-adenosyl-L-methionine (SAM)-dependent reaction.
  Evidence for the pathway: by sequence model
Member: Thiazole synthase, gene thiG (syc0947_c), UniProt Q5N3I3, EC 2.8.1.10
  [ThiS sulfur-carrier protein]-C-terminal-Gly-aminoethanethioate + 2-iminoacetate + 1-deoxy-D-xylulose 5-phosphate = [ThiS sulfur-carrier protein]-C-terminal Gly-Gly + 2-[(2R,5Z)-2-carboxy-4-methylthiazol-5(2H)-ylidene]ethyl phosphate + 2 H2O + H(+) [RHEA:26297]
  Location: Cytoplasm
  Evidence for the pathway: by sequence model
